Candidate Homo sapiens genes, from OCR of the figure and alias matching: PKD2, EIF2AK3, PRKAG2, PRKAA1, PRKAA2, PRKAB1, PRKAB2, PRKAG1, PRKAG3, EIF2A, ACACB, ACACA

Caption: Interactions among the TRPP2/PERK/eIF2α, AMPK/ACC, and AMPK/PERK/eIF2α signaling pathways. Activation of the AMPK/ACC and AMPK/PERK/eIF2α signaling pathways inhibited HN-4 cell proliferation. Knockdown of TRPP2 promoted HN-4 cell proliferation via downregulating the PERK/eIF2α signaling pathway. The AMPK/ACC signaling pathway was activated to inhibit cell growth in response to increased cell proliferation via a feedback mechanism. TRPP2: transient receptor potential polycystic 2; PERK: protein kinase RNA-like endoplasmic reticulum kinase; eIF2α: eukaryotic initiation factor 2α; AMPK: AMP-activated protein kinase; ACC: acetyl-CoA carboxylase.
Paper: Role of the AMPK/ACC Signaling Pathway in TRPP2-Mediated Head and Neck Cancer Cell Proliferation. Kun Li, et al. Biomed Res Int. 2020;2020:4375075. PMC7683127, F5
Pathway figure: Interactions among the TRPP2/PERK/eIF2A, AMPK/ACC, and AMPK/PERK/eIF2A signaling pathways
